Cortisone
Danio rerio, Comparative Toxicogenomics Database, MeSH D003348

Effects on cell and tissue processes:
- [bisphenol AF affects steroid metabolic process] which results in increased secretion of Cortisone, in Gonads (PMID 36801538)
- [fluorene-9-bisphenol affects steroid metabolic process] which results in increased secretion of Cortisone, in Gonads (PMID 36801538)
